UAMC00039
Bos taurus, Comparative Toxicogenomics Database, MeSH C512119

Interactions in context:
- UAMC00039 inhibits the reaction [DPP7 protein results in increased cleavage of alanylproline-4-nitroanilide] (PMID 19188489)
